MNXR184239: reaction in the MetaNetX namespace

Reaction: CO2 + a (9Z)-3-oxo-octadec-9-enoyl-[acp] + ACP = a (7Z)-hexadec-7-enoyl-[acp] + Malonyl-acyl-carrierprotein-
Not balanced or not checked.
Compounds:
- CO2 (MNXM13; chebi:16526), CO2, charge 0, SMILES O=C=O
- a (9Z)-3-oxo-octadec-9-enoyl-[acp] (MNXM147910; metacycM:9Z-3-oxo-octadec-9-enoyl-ACPs), C32H55N3O10PS*2, charge -1, SMILES [*]N[C@@H](COP(=O)([O-])OCC(C)(C)[C@@H](O)C(=O)NCCC(=O)NCCSC(=O)CC(=O)CCCCC/C=C\CCCCCCCC)C([*])=O
- ACP (MNXM740696; seedM:cpd11493)
- a (7Z)-hexadec-7-enoyl-[acp] (MNXM147909; metacycM:7Z-hexadec-7-enoyl-ACPs), C30H53N3O9PS*2, charge -1, SMILES [*]N[C@@H](COP(=O)([O-])OCC(C)(C)[C@@H](O)C(=O)NCCC(=O)NCCSC(=O)CCCCC/C=C\CCCCCCCC)C([*])=O
- Malonyl-acyl-carrierprotein- (MNXM731940; seedM:cpd11492)

The same reaction in each source database:
- ModelSEED rxn41764: Malonyl-acyl-carrierprotein- + 7Z-hexadec-7-enoyl-ACPs = CO2 + H+ + ACP + 9Z-3-oxo-octadec-9-enoyl-ACPs
